Organism: Gallus gallus
Source: miRTarBase
Content: experimentally tested microRNA to target interactions; genes are those of the organism named

Repressed targets with strong evidence (6):
- CREB1 (cAMP responsive element binding protein 1): Luciferase reporter assay; PMID 20103699
- LOC424577 (Kruppel-like factor 1 (erythroid)-like): Luciferase reporter assay; PMID 20103699
- NOS2 (nitric oxide synthase 2): Luciferase reporter assay; PMID 20103699
- MED1 (mediator complex subunit 1): Luciferase reporter assay; PMID 20103699
- FHL2 (four and a half LIM domains 2): Luciferase reporter assay; PMID 20103699
- ERBB4 (erb-b2 receptor tyrosine kinase 4): Luciferase reporter assay; PMID 20103699

Tested and not found to be a functional target (3):
- E2F8 (E2F transcription factor 8): Luciferase reporter assay; PMID 20103699
- ELOVL5 (ELOVL fatty acid elongase 5): Luciferase reporter assay; PMID 20103699
- FAS (Fas cell surface death receptor): Luciferase reporter assay; PMID 20103699

microRNA: gga-miR-2131-5p
